Curated chemical-gene interactions, Comparative Toxicogenomics Database
Organism: Mus musculus

Effects on cell and tissue processes:
- the compound inhibits the reaction [[9-cis-retinal results in increased cellular response to high light intensity] which results in increased calcium ion import across plasma membrane], in Photoreceptor Cells, Cell Line (PMID 24519941)
- the compound inhibits the reaction [[9-cis-retinal results in increased cellular response to high light intensity] which results in increased cell death], in Photoreceptor Cells, Cell Line (PMID 24519941)
- the compound inhibits the reaction [Phenytoin results in increased xenobiotic metabolic process], in Liver (PMID 19903449)
- the compound inhibits the reaction [[Phenytoin results in increased xenobiotic metabolic process] which results in decreased alkylation of benzyloxyresorufin], in Liver (PMID 19903449)

Compound: Sulfaphenazole (MeSH D013426)
